Regulon: PhhR regulon
Species: Pseudomonas fluorescens Pf-5
Database: RegPrecise 3
Biological process: Aromatic amino acid metabolism
Effector: Tyrosine; Phenylalanine
Regulator family: TyrR
Regulator locus tag: PFL_1612
Regulog: PhhR - Pseudomonadaceae
Regulator type: Transcription factor
Regulation mode: activator (repressor)
Size: 4 genes in 2 operons
Method: comparative genomics reconstruction; positions are relative to the first gene's start codon

Regulated operons:
Operon phhR
  Sites: TTGTAAAGTAAACGTTACGA at -194 (score 5.5); CTGTCACATAATCTTGACGA at -120 (score 5.3)
  phhR (PFL_1612): Phenylalanine degradation transcriptional activator, TyrR family
Operon phhA-phhB-phhC
  Sites: TCGTCAAGATTATGTGACAG at -207 (score 5.3); TCGTAACGTTTACTTTACAA at -133 (score 5.5)
  phhA (PFL_1611): Phenylalanine-4-hydroxylase (EC 1.14.16.1)
  phhB (PFL_1610): Pterin-4-alpha-carbinolamine dehydratase (EC 4.2.1.96)
  phhC (PFL_1609): Aromatic-amino-acid aminotransferase (EC 2.6.1.57)
